Hydrogen sulfide biosynthesis in Methylorubrum extorquens (strain PA1) (Methylobacterium extorquens)

Class: Sulfur metabolism

Sub-pathway: sulfite from sulfate
Step 1 of 3: Sulfate adenylyltransferase subunit 2, gene cysD (Mext_2233), UniProt A9W4X2, EC 2.7.7.4
  sulfate + ATP + H(+) = adenosine 5'-phosphosulfate + diphosphate [RHEA:18133]
  Function: With CysN forms the ATP sulfurylase (ATPS) that catalyzes the adenylation of sulfate producing adenosine 5'-phosphosulfate (APS) and diphosphate, the first enzymatic step in sulfur assimilation pathway. APS synthesis involves the formation of a high-energy phosphoric-sulfuric acid anhydride bond driven by GTP hydrolysis by CysN coupled to ATP hydrolysis by CysD.
  Evidence for the pathway: by sequence model
Step 1 of 3: Sulfate adenylyltransferase subunit 1, gene cysN (Mext_2232), UniProt A9W4X1, EC 2.7.7.4
  sulfate + ATP + H(+) = adenosine 5'-phosphosulfate + diphosphate [RHEA:18133]
  Function: With CysD forms the ATP sulfurylase (ATPS) that catalyzes the adenylation of sulfate producing adenosine 5'-phosphosulfate (APS) and diphosphate, the first enzymatic step in sulfur assimilation pathway. APS synthesis involves the formation of a high-energy phosphoric-sulfuric acid anhydride bond driven by GTP hydrolysis by CysN coupled to ATP hydrolysis by CysD.
  Evidence for the pathway: by sequence model

Sub-pathway: hydrogen sulfide from sulfite (NADPH route)
Step 1 of 1: Sulfite reductase [NADPH] hemoprotein beta-component, gene cysI (Mext_2237), UniProt A9W4X6, EC 1.8.1.2
  hydrogen sulfide + 3 NADP(+) + 3 H2O = sulfite + 3 NADPH + 4 H(+) [RHEA:13801]
  Cofactors: siroheme, [4Fe-4S] cluster
  Evidence for the pathway: by sequence model
